MNXR150127: garbanzol,[reduced NADPH---hemoprotein reductase]:oxygen oxidoreductase (3'-hydroxylating)

Reaction: garbanzol + [Reduced NADPH---hemoprotein reductase] + O2 = [Oxidized NADPH---hemoprotein reductase] + fustin + H2O
Not balanced or not checked.
Compounds:
- garbanzol (MNXM1368659; chebi:27587), C15H12O5, charge 0, SMILES O=C1C2=CC=C(O)C=C2O[C@H](C2=CC=C(O)C=C2)[C@H]1O
- [Reduced NADPH---hemoprotein reductase] (MNXM728239; keggC:C03024)
- O2 (MNXM735438; chebi:15379), O2, charge 0, SMILES O=O
- [Oxidized NADPH---hemoprotein reductase] (MNXM729103; keggC:C03161)
- fustin (MNXM737954; chebi:5202), C15H12O6, charge 0, SMILES O=C1C2=CC=C(O)C=C2O[C@H](C2=CC(O)=C(O)C=C2)[C@H]1O
- H2O (WATER; mnx:WATER), H2O, charge 0, SMILES [H]O[H]
EC numbers: 1.14.14.82 (flavonoid 3'-monooxygenase)

The same reaction in each source database:
- KEGG R08032 (garbanzol,[reduced NADPH---hemoprotein reductase]:oxygen oxidoreductase (3'-hydroxylating)): Garbanzol + [Reduced NADPH---hemoprotein reductase] + Oxygen <=> Fustin + [Oxidized NADPH---hemoprotein reductase] + H2O
